Organism: Homo sapiens

Ligands in cell-cell communication lists:
1. VIP (VIP peptides): listed by Baccin 2019 (via LIANA), CellChatDB (via LIANA), CellChatDB v2, CellPhoneDB (via LIANA), CellPhoneDB v5, CellTalkDB, Cellinker (via LIANA), ConnectomeDB2025, EMBRACE (via LIANA), Guide to Pharmacology (via LIANA), HPMR (via LIANA), LIANA consensus, LRdb, NeuronChatDB, NicheNet v1, NicheNet v2, OmniPath ligrecextra, Pavlicev 2017, Qiao 2014, Ramilowski 2015, connectomeDB2020, iTALK; VIP signalling; secreted signaling; Signaling by Vasoactive Intestinal Peptide; ligand-receptor; Neuropeptide; secreted ligand; literature supported; stimulation; PMID 10655512, 11027527, 8791009, 8074647, 16930633, 9928018, 9437714, 10801840, 10570056, 8390245, 11931347, 9726637, 9152366, 9454823, 15247290, 807467, 10655511, 36385145, 12488235, 11897681
2. ADCYAP1 (Pituitary adenylate cyclase-activating polypeptide): listed by Baccin 2019 (via LIANA), CellPhoneDB (via LIANA), CellPhoneDB v5, CellTalkDB, Cellinker (via LIANA), ConnectomeDB2025, EMBRACE (via LIANA), Guide to Pharmacology (via LIANA), ICELLNET v2, LIANA consensus, LRdb, NeuronChatDB, NicheNet v1, NicheNet v2, OmniPath ligrecextra, Pavlicev 2017, Qiao 2014, Ramilowski 2015, connectomeDB2020, iTALK; Signaling by Pituitary adenylate; ligand-receptor; Neuropeptide; secreted ligand; literature supported; stimulation; PMID 11897681, 9928018, 11931347, 16930633, 8791009, 12429744, 32807782, 36385145, 12488235
3. GHRH (Somatoliberin): listed by Baccin 2019 (via LIANA), CellChatDB (via LIANA), CellChatDB v2, CellPhoneDB (via LIANA), CellTalkDB, Cellinker (via LIANA), EMBRACE (via LIANA), Guide to Pharmacology (via LIANA), LIANA consensus, LRdb, NicheNet v1, NicheNet v2, OmniPath ligrecextra, Pavlicev 2017, Ramilowski 2015, connectomeDB2020, iTALK; GHRH signalling; secreted signaling; secreted ligand; literature supported; stimulation; PMID 10655511, 8791009
4. SCT (Secretin): listed by Baccin 2019 (via LIANA), CellPhoneDB (via LIANA), CellPhoneDB v5, CellTalkDB, ConnectomeDB2025, LIANA consensus, LRdb, NicheNet v1, NicheNet v2, OmniPath ligrecextra, Pavlicev 2017, Qiao 2014, Ramilowski 2015, connectomeDB2020, iTALK; Signaling by Secretin; ligand-receptor; secreted ligand; literature supported; PMID 12133828, 9437714
5. GNAS (Protein ALEX): listed by Baccin 2019 (via LIANA), CellTalkDB, Cellinker (via LIANA), EMBRACE (via LIANA), LIANA consensus, LRdb, NicheNet v2, OmniPath ligrecextra, Ramilowski 2015, connectomeDB2020, iTALK; secreted ligand; literature supported; PMID 11812005, 32807782, 36385145
6. PTMA (Prothymosin alpha): listed by CellTalkDB, Cellinker (via LIANA), LRdb, OmniPath ligrecextra, Ramilowski 2015, connectomeDB2020, iTALK; secreted ligand; literature supported; PMID 26198319, 32196115, 8886855
7. ADM2 (Protein ADM2): listed by CellTalkDB, LIANA consensus, LRdb, NicheNet v1, NicheNet v2, OmniPath ligrecextra; predicted; PMID 32196115
8. CALM1 (Calmodulin-1): listed by CellTalkDB, LIANA consensus, LRdb, NicheNet v1, OmniPath ligrecextra, iTALK; predicted; PMID 32196115, 15670850
9. CGA (Glycoprotein hormones alpha chain): listed by CellTalkDB, LIANA consensus, LRdb, NicheNet v1, NicheNet v2, OmniPath ligrecextra; predicted; PMID 32196115
10. FSHB (Follitropin subunit beta): listed by CellTalkDB, LIANA consensus, LRdb, NicheNet v1, NicheNet v2, OmniPath ligrecextra; predicted; PMID 32196115
11. INSL3 (Insulin-like 3): listed by CellTalkDB, LIANA consensus, LRdb, NicheNet v1, NicheNet v2, OmniPath ligrecextra; predicted; PMID 32196115
12. LHB (Lutropin subunit beta): listed by CellTalkDB, LIANA consensus, LRdb, NicheNet v1, NicheNet v2, OmniPath ligrecextra; predicted; PMID 32196115
13. NPS (Neuropeptide S): listed by CellTalkDB, LIANA consensus, LRdb, NicheNet v1, NicheNet v2, OmniPath ligrecextra; predicted; PMID 32196115
14. PTH (Parathyroid hormone): listed by CellTalkDB, LIANA consensus, LRdb, NicheNet v1, NicheNet v2, OmniPath ligrecextra; predicted; PMID 32196115
15. PTH2 (Tuberoinfundibular peptide of 39 residues): listed by CellTalkDB, LIANA consensus, LRdb, NicheNet v1, NicheNet v2, OmniPath ligrecextra; predicted; PMID 32196115
16. PTHLH (Parathyroid hormone-related protein): listed by CellTalkDB, LIANA consensus, LRdb, NicheNet v1, NicheNet v2, OmniPath ligrecextra; predicted; PMID 32196115
17. TSHB (Thyrotropin subunit beta): listed by CellTalkDB, LIANA consensus, LRdb, NicheNet v1, NicheNet v2, OmniPath ligrecextra; predicted; PMID 32196115
18. ADM (Pro-adrenomedullin): listed by CellTalkDB, LIANA consensus, LRdb, NicheNet v1, OmniPath ligrecextra; predicted; PMID 32196115
19. AVP (Vasopressin-neurophysin 2-copeptin): listed by CellTalkDB, LIANA consensus, LRdb, NicheNet v1, OmniPath ligrecextra; predicted; PMID 32196115
20. CALCA (Calcitonin gene-related peptide 1): listed by CellTalkDB, LIANA consensus, LRdb, NicheNet v1, OmniPath ligrecextra; predicted; PMID 32196115
21. CALCB (Calcitonin gene-related peptide 2): listed by CellTalkDB, LIANA consensus, LRdb, NicheNet v1, OmniPath ligrecextra; predicted; PMID 32196115
22. CRH (Corticotropin-releasing hormone): listed by CellTalkDB, LIANA consensus, LRdb, NicheNet v1, OmniPath ligrecextra; predicted; PMID 32196115
23. GCG (Pro-glucagon): listed by CellTalkDB, LIANA consensus, LRdb, NicheNet v1, OmniPath ligrecextra; predicted; PMID 32196115
24. GIP (Gastric inhibitory polypeptide): listed by CellTalkDB, LIANA consensus, LRdb, NicheNet v1, OmniPath ligrecextra; predicted; PMID 32196115
25. IAPP (Islet amyloid polypeptide): listed by CellTalkDB, LIANA consensus, LRdb, NicheNet v1, OmniPath ligrecextra; predicted; PMID 32196115
26. POMC (Pro-opiomelanocortin): listed by CellTalkDB, LIANA consensus, LRdb, NicheNet v1, OmniPath ligrecextra; predicted; PMID 32196115
27. RLN2 (Prorelaxin H2): listed by CellTalkDB, LIANA consensus, LRdb, NicheNet v1, OmniPath ligrecextra; predicted; PMID 32196115
28. RLN3 (Relaxin-3): listed by CellTalkDB, LIANA consensus, LRdb, NicheNet v1, OmniPath ligrecextra; predicted; PMID 32196115
29. RLN1 (Prorelaxin H1): listed by NicheNet v1; predicted

Receptor: VIPR1
Protein name: Vasoactive intestinal polypeptide receptor 1